Organism: Homo sapiens

Regulation collected from pathway and interaction resources:
1. NR5A1 (Steroidogenic factor 1) activates (majority of sources) or inhibits [this gene product] [ExTRI, NTNU.Curated, TFactS, TRRUST, DoRothEA confidence A; PMID 10318795, 10319325, 10478841, 10935547, 11328853, 11328855, 11518799, 11682622, 11781541, 12456803, 12700240, 14681221, 14766009, 14988433, 15469090, 16055746, 16087728, 19095772, 19106114, 19106225, 20797425, 21571865, 22865884, 23536856, 8631889, 8636081, 8703054, 9453238, 9514159, 9570145, 9607816, 9614069, 9892016]
2. EGR1 (Early growth response protein 1) induces transcription of [this gene product] [ExTRI, NTNU.Curated, PAZAR, Pavlidis2021, RegNetwork, SIGNOR, TFactS, TRED, TRRUST, DoRothEA confidence A; PMID 10082522, 10318795, 10319325, 10935547, 11328855, 11518799, 11682622, 11781541, 11818496, 12039067, 14681221, 14766009, 15469090, 16087728, 16627584, 17244763, 17299135, 17337323, 17823254, 19095772, 19106114, 19616057, 20149866, 22508984, 22851703, 22865884, 24248462, 8703054, 9440815, 9453238, 9614069, 9892016]
3. PITX1 (Pituitary homeobox 1) induces transcription of [this gene product] [ExTRI, JASPAR, NTNU.Curated, SIGNOR, TRRUST, DoRothEA confidence C; PMID 10082522, 11328855, 11518799, 12011080, 12063185, 12598657, 12700240, 15469090, 16055746, 16087728, 17337323, 19106114, 21571865, 22865884, 9514159]
4. NR5A2 (Nuclear receptor subfamily 5 group A member 2) induces transcription of [this gene product] [ExTRI, NTNU.Curated; PMID 16087728, 21571865, 23536856, 9614069]
5. ESR1 (Estrogen receptor) induces transcription of [this gene product] [ExTRI, NTNU.Curated; PMID 16055746, 2909546, 9453238]
6. FOXO1 (Forkhead box protein O1) represses transcription of [this gene product] [ExTRI, NTNU.Curated, TRRUST, DoRothEA confidence D; PMID 22865884, 24065703]
7. JUN (Transcription factor Jun) induces transcription of [this gene product] [ExTRI, NTNU.Curated; PMID 10787426, 16627584]
8. CREBBP (Histone lysine acetyltransferase CREBBP) induces transcription of [this gene product] [Pavlidis2021; PMID 22508984]
9. MSX1 (Homeobox protein MSX-1) represses transcription of [this gene product] [ExTRI, NTNU.Curated; PMID 19262020]
10. PGR (Progesterone receptor) induces transcription of [this gene product] [ExTRI, NTNU.Curated; PMID 19106225]
11. SF1 (Splicing factor 1) induces transcription of [this gene product] [SIGNOR, TRRUST; PMID 19106114]
12. SMAD3 (SMAD family member 3) represses transcription of [this gene product] [ExTRI, NTNU.Curated; PMID 20149866]
13. Transcription factors without a cited paper, each induces transcription of [this gene product]: ELK1 [KEGG-MEDICUS]

Intercellular roles and location: extracellular, intracellular, ligand, secreted

Target: LHB
Identifier: P01229
Protein name: Lutropin subunit beta